Caption: Role of the ubiquitin–proteasome pathway in long-term facilitation in Aplysia. When sensory neurons are stimulated with the neurotransmitter serotonin (5-HT), which induces long-term facilitation, R subunits of protein kinase A (PKA) are ubiquitinated and degraded by the proteasome, making the kinase persistently active. The catalytic subunit of PKA (blue circle) translocates to the nucleus and phosphorylates cAMP response element binding protein 1a (CREB1a), the activator form of CREB. Concomitantly, the repressor form of CREB, CREB1b, is degraded by the ubiquitin–proteasome pathway. Protein kinase C (PKC), which is also activated by 5-HT-mediated signaling, stimulates ubiquitin conjugation to CREB1b and subsequent degradation. AC, adenylyl cyclase; PLC, phospholipase C.
Paper: Proteolysis, synaptic plasticity and memory. Ashok N. Hegde. Neurobiol Learn Mem. ;138:98-110. PMC5336522, F2
Pathway figure: Role of the ubiquitin–proteasome pathway in long-term facilitation in Aplysia
